Curated chemical-gene interactions, Comparative Toxicogenomics Database
Organism: organism not stated

Interactions in context:
- the compound binds to and results in decreased activity of HTR1A protein (PMID 10764922, 15213358)

Compound: 1-(2-methoxyphenyl)-4-(4-(2-phthalimido)butyl)piperazine (MeSH C058895)
